(S)-3-hydroxytetradecanoyl-CoA hydro-lyase
KEGG reaction R04740

## Equation
(S)-3-Hydroxytetradecanoyl-CoA <=> trans-Tetradec-2-enoyl-CoA + H2O

## Compounds
- H2O (C00001, H2O)
- (S)-3-Hydroxytetradecanoyl-CoA (C05260, C35H62N7O18P3S)
- trans-Tetradec-2-enoyl-CoA (C05273, C35H60N7O17P3S)

## Substrate-product pairs
- (S)-3-Hydroxytetradecanoyl-CoA / trans-Tetradec-2-enoyl-CoA (RC01095)

## Pathways
- Fatty acid elongation (map00062)
- Fatty acid degradation (map00071)
- Metabolic pathways (map01100)
- Fatty acid metabolism (map01212)

## Modules
- Fatty acid elongation in mitochondria (M00085)
- beta-Oxidation (M00087)

## Enzymes
- enoyl-CoA hydratase (EC 4.2.1.17)
- medium-chain-enoyl-CoA hydratase (EC 4.2.1.74)

## Orthologs
- enoyl-CoA hydratase (paaF, echA, K01692): Arabidopsis ECHIA; E. coli paaF
- 3-hydroxyacyl-CoA dehydrogenase / enoyl-CoA hydratase / 3-hydroxybutyryl-CoA epimerase (fadJ, K01782): E. coli fadJ
- 3-hydroxyacyl-CoA dehydrogenase / enoyl-CoA hydratase / 3-hydroxybutyryl-CoA epimerase / enoyl-CoA isomerase (fadB, K01825): E. coli fadB
- enoyl-CoA hydratase (ECHS1, K07511): human ECHS1
- enoyl-CoA hydratase / 3-hydroxyacyl-CoA dehydrogenase / 3,2-trans-enoyl-CoA isomerase (EHHADH, K07514): human EHHADH
- enoyl-CoA hydratase / long-chain 3-hydroxyacyl-CoA dehydrogenase (HADHA, K07515): human HADHA
- enoyl-CoA hydratase/3-hydroxyacyl-CoA dehydrogenase (MFP2, K10527): Arabidopsis MFP2, AIM1
- enoyl-CoA hydratase (fadB, K13767)

## Cross-references
- RHEA: 31174
